Participants:
- a globoside Gb3Cer (d18:1(4E)) [α-D-galactosyl-(1→4)-β-D-galactosyl-(1→4)-β-D-glucosylceramide]: CHEBI:18313; formula C37H66NO18R, charge 0; SMILES *C(=O)N[C@@H](CO[C@@H]1O[C@H](CO)[C@@H](O[C@@H]2O[C@H](CO)[C@H](O[C@H]3O[C@H](CO)[C@H](O)[C@H](O)[C@H]3O)[C@H](O)[C@H]2O)[C@H](O)[C@H]1O)[C@H](O)/C=C/CCCCCCCCCCCCC
- H2O [water]: CHEBI:15377; formula H2O, charge 0; SMILES O
- a lysoGb3(d18:1(4E)) [α-D-galactosyl-D-galactosyl-D-glucosylsphingosine]: CHEBI:228802; formula C36H68NO17, charge 1; SMILES CCCCCCCCCCCCC/C=C/[C@@H](O)[C@@H]([NH3+])CO[C@@H]1O[C@H](CO)[C@@H](O[C@@H]2O[C@H](CO)[C@H](O[C@H]3O[C@H](CO)[C@H](O)[C@H](O)[C@H]3O)[C@H](O)[C@H]2O)[C@H](O)[C@H]1O
- a fatty acid [fatty acid anion]: CHEBI:28868; formula CO2R, charge -1; SMILES *C(=O)[O-]
Reaction SMILES (left to right): *C(=O)N[C@@H](CO[C@@H]1O[C@H](CO)[C@@H](O[C@@H]2O[C@H](CO)[C@H](O[C@H]3O[C@H](CO)[C@H](O)[C@H](O)[C@H]3O)[C@H](O)[C@H]2O)[C@H](O)[C@H]1O)[C@H](O)/C=C/CCCCCCCCCCCCC.[H]O[H]>>CCCCCCCCCCCCC/C=C/[C@@H](O)[C@@H]([NH3+])CO[C@@H]1O[C@H](CO)[C@@H](O[C@@H]2O[C@H](CO)[C@H](O[C@H]3O[C@H](CO)[C@H](O)[C@H](O)[C@H]3O)[C@H](O)[C@H]2O)[C@H](O)[C@H]1O.*C(=O)[O-]
Status: approved, chemically balanced.

Enzymes curated in Swiss-Prot (1 proteins, 1 organisms):
- Homo sapiens (Human): ASAH1, Acid ceramidase (Q13510; physiological direction left-to-right; experimental; PMID:26898341)

Literature: PMID:26898341

These participants make up RHEA:78447: a globoside Gb3Cer (d18:1(4E)) + H2O = a lysoGb3(d18:1(4E)) + a fatty acid
Specific form of: a globoside Gb3Cer + H2O = a lysoGb3 + a fatty acid (RHEA:78451)
